Tpt1: innate immunity interactions
Curated in InnateDB. Organism: Mus musculus.

- Bcl2l1 physically associates with Tpt1 (physical association; Bcl2l1 DNA). anti bait coimmunoprecipitation, T cell, spleen, PMID 15870695
- Tpt1 physically associates with Ighg1 (physical association). enzyme linked immunosorbent assay, PMID 22133880
- Tpt1 physically associates with Igkc (physical association). pull down, PMID 22133880
- Tpt1 physically associates with Mcl1 (physical association). anti bait coimmunoprecipitation, T cell, spleen, PMID 15870695